Text mining of the figure suggests these Homo sapiens genes: FGF23, FGFR4, VDR

Caption: Interactions between active vitamin D and FGF23/FGFR4 signaling regarding LVH development at cardiomyocyte level. Active vitamin D counterbalances FGF23-induced LVH both by modifying gene expression and through a direct inhibitory effect on FGF23/FGFR4 transduction pathway. Abbreviations: FGF23, fibroblast growth factor 23; VDRAs, vitamin D receptor agonists; FGFR4, fibroblast growth factor receptor 4; PLCy, phospholipase Cy; NFAT, nuclear factor of activated T cells; LVH, left ventricular hypertrophy.
Paper: Vitamin D Effects on Bone Homeostasis and Cardiovascular System in Patients with Chronic Kidney Disease and Renal Transplant Recipients. Giuseppe Cianciolo, et al. Nutrients. 2021 May;13(5):1453. PMC8145016, F2
Pathway figure: Vitamin D Effects on Bone Homeostasis and Cardiovascular System in Patients with Chronic Kidney Disease and Renal Transplant Recipients
